Reaction: Ganglioside GM1 (homo sapiens) + H2O = GA1 (homo sapiens) + N-acetyl-beta-neuraminate
Not balanced or not checked.
Compounds:
- Ganglioside GM1 (homo sapiens) (MNXM1103858; biggM:gm1_hs), C56H95N3O31*, charge -1, SMILES [*]C(=O)N[C@@H](CO[C@@H]1O[C@H](CO)[C@@H](O[C@@H]2O[C@H](CO)[C@H](O[C@@H]3O[C@H](CO)[C@H](O)[C@H](O[C@@H]4O[C@H](CO)[C@H](O)[C@H](O)[C@H]4O)[C@H]3NC(C)=O)[C@H](O[C@]3(C(=O)[O-])C[C@H](O)[C@@H](NC(C)=O)[C@H]([C@H](O)[C@H](O)CO)O3)[C@H]2O)[C@H](O)[C@H]1O)[C@H](O)/C=C/CCCCCCCCCCCCC
- H2O (WATER; mnx:WATER), H2O, charge 0, SMILES [H]O[H]
- GA1 (homo sapiens) (MNXM1104126; biggM:ga1_hs), C45H79N2O23*, charge 0, SMILES [*]C(=O)N[C@@H](CO[C@@H]1O[C@H](CO)[C@@H](O[C@@H]2O[C@H](CO)[C@H](O[C@@H]3O[C@H](CO)[C@H](O)[C@H](O[C@@H]4O[C@H](CO)[C@H](O)[C@H](O)[C@H]4O)[C@H]3NC(C)=O)[C@H](O)[C@H]2O)[C@H](O)[C@H]1O)[C@H](O)/C=C/CCCCCCCCCCCCC
- N-acetyl-beta-neuraminate (MNXM1106047; chebi:58705), C11H18NO9, charge -1, SMILES CC(=O)N[C@H]1[C@H]([C@H](O)[C@H](O)CO)O[C@](O)(C(=O)[O-])C[C@@H]1O

The same reaction in each source database:
- BiGG: N-Acetylneuraminate + GA1 (homo sapiens) = H2O H2O + Ganglioside GM1 (homo sapiens)

Names: Sialidase, Cytosol (Neu2)

Source identifiers: BiGG NEU24
MetaNetX MNXR159770
